G3BP2 regulates oscillatory shear stress-induced endothelial dysfunction
G3BP2 regulates oscillatory shear stress-induced endothelial dysfunction. Tianhan Li, et al. Genes Dis. 2022 Nov;9(6):1701-1715. PMC9485288, F8

Scheme depicting of G3BP2-mediated YAP signaling in OSS-induced inflammatory ECs. Under ECs exposed to OSS, G3BP2 involves in the SGs formation and mediates the activation of integrin-YAP signal transduction pathway, which upregulates the expression of proinflammatory genes, and then promotes the inflammatory response and endothelium permeability changes, and eventually leads to atherogenesis.

Automatic matches of the figure's words to Homo sapiens gene names (unchecked): G3BP2, ICAM1, VCAM1, ANKRD1
